Candidate Homo sapiens genes, from OCR of the figure and alias matching: GSK3A, GSK3B, PIK3R4, AKT1, PIK3CB, EIF4EBP1, PIK3CA, AKT2, RPS6KB1, RPS6KB2, PIK3R3, AKT3, PIK3CD, PIK3CG, PIK3R6, PIK3R5

Caption: Mechanism of whey protein/resistance training to induce muscle protein synthesis. Amino acids (AAs)/resistance training, together with insulin, promote the muscle protein synthesis (MPS) by affecting the components of the phosphatidylinositol 3-kinase (PI3K)-mammalian target of rapamycin (mTOR) signaling pathway, as described in detail in the text. “?”: whether or not AAs directly promote activation of mTOR remains unknown; ?: phosphorylate; PKB: protein kinase B; GSK3: glycogen synthase kinase 3; 4E-BP1: eIF4E-binding protein 1; p70S6k: 70 kDa ribosomal protein S6 protein kinase; elF2B/4E/4G: eukaryotic initiation factor 2B/4E/4G.
Paper: Prospective Views for Whey Protein and/or Resistance Training Against Age-related Sarcopenia. Yuxiao Liao, et al. Aging Dis. 2019 Feb;10(1):157-173. PMC6345331, F2
Pathway figure: Mechanism of whey protein/resistance training to induce muscle protein synthesis
